Source: MetaCyc pathway diagram

Processes:
1. O2 + linoleate => (9S)-HPODE
   catalysed by: 9S-lipoxygenase; 13S/9S lipoxygenase; Os03g49260
2. (9S)-HPODE => H2O + 9,10-epoxy-10,12Z-octadecadienoate
   catalysed by: 9-allene oxide synthase
3. H2O + 9,10-epoxy-10,12Z-octadecadienoate => 9-hydroxy-10-oxo-12-octadecenoate
4. α-linolenate + O2 => 9(S)-HPOTE
   catalysed by: 9S-lipoxygenase; 13S/9S lipoxygenase; Os03g49260
5. 9(S)-HPOTE => 9,10-epoxy-10,12Z,15Z-octadecatrienoate + H2O
   catalysed by: 9-allene oxide synthase

Pathway name: 9-lipoxygenase and 9-allene oxide synthase pathway

Identifier: PWY-5407
